Pathway figure: Mechanism of high protein-induced diarrhea in weaned piglets
Paper: Dietary nutrition, intestinal microbiota dysbiosis and post-weaning diarrhea in piglets. Xuebing Han, et al. Anim Nutr. 2024 Jun;17(NA). PMC11126776, F2
Candidate Homo sapiens genes, from OCR of the figure and alias matching: IGHE, SPACA9, SPG21, CD8A, CD8B, CD4, ROCK1, ROCK2, MYLK, MYLK2, MYLK3, NFKB1, CD79A, CD40LG

Caption: The mechanism of high protein-induced diarrhea in weaned piglets. High-protein diets not only reduce the expression of tight junction (TJ), but also up-regulate the expression of genes related to MLCK and ROCK signaling pathways, thereby increasing the permeability of intestinal mucosa. The NF-κB pathway is also activated to increase the expression of cytokines such as IL-1β, TNF-α, IL-6 and IL-8. When excessive protein enters the intestine, B cells differentiate into plasma cells. On one hand, IgA, IgG and IgM are secreted to mediate the intestinal immune response. On the other hand, IgE is secreted to promote mast cells to release active mediators such as histamine, and induce type I allergic reactions. Moreover, T cells differentiate into CD4+ T cells and CD8+ T cells after recognizing foreign antigen proteins, inducing type IV allergic reactions. For the regulation of microorganisms, the combination of protein and acid increases the pH value of the intestine, increasing the abundance of pathogenic bacteria and decreasing that of probiotics. MLCK = myosin light chain kinase; ROCK = Rho-associated coiled-coil containing kinase; Ig = immunoglobulin; IL = interleukins; TNF-α = tumor necrosis factor-α; NF-κB = nuclear factor κB
